Kinetic measurements of one enzymatic reaction
Homo sapiens: Serine endopeptidases (EC 3.4.21), KLK6 (Q92876). Source: Substrate specificity of human kallikrein 6: salt and glycosaminoglycan activation effects (PMID 16321973).
  forward direction; recombinant; pH 7.5, 37 °C; kcat/Km(2-Aminobenzoyl-KARSSKQ-N-(2,4-dinitrophenyl)ethylenediamine) 1.463e+06 M^-1 s^-1, Km(2-Aminobenzoyl-KARSSKQ-N-(2,4-dinitrophenyl)ethylenediamine) 5.4e-06 M, kcat 7.9 s^-1, concentration(2-Aminobenzoyl-KARSSKQ-N-(2,4-dinitrophenyl)ethylenediamine) 1e-07 to 1e-05 M, concentration(unknown compound) 7.5e-09 to 1.5e-08 M
  forward direction; recombinant; pH 9, 37 °C; concentration(unknown compound) 7.5e-09 to 1.5e-08 M, concentration(2-Aminobenzoyl-KARSSKQ-N-(2,4-dinitrophenyl)ethylenediamine) 1e-07 to 1e-05 M, kcat 0.7 s^-1, Km(2-Aminobenzoyl-KARSSKQ-N-(2,4-dinitrophenyl)ethylenediamine) 2.6e-06 M, kcat/Km(2-Aminobenzoyl-KARSSKQ-N-(2,4-dinitrophenyl)ethylenediamine) 2.69e+05 M^-1 s^-1

Reaction: H2O + 2-Aminobenzoyl-KARSSKQ-N-(2,4-dinitrophenyl)ethylenediamine <-> SSKQ-N-(2,4-dinitrophenyl)ethylenediamine + 2-Aminobenzoyl-KAR (SABIO-RK)